Receptor: CUL5
Organism: Homo sapiens
Protein name: Cullin-5

Ligands in cell-cell communication lists:
1. AIMP1 (Aminoacyl tRNA synthase complex-interacting multifunctional protein 1): listed by NicheNet v1; predicted
2. NAMPT (Nicotinamide phosphoribosyltransferase): listed by NicheNet v1; predicted